Metabolic circuit driving adipocyte inflammation
How Adipocytes Orchestrate Inflammation Within Adipose Tissue?. Romane Higos, et al. Biomolecules. 2026 Jan;16(1). PMC12839144, F4

Metabolic circuit driving adipocyte inflammation. Nutrient overload induces local hypoxia in adipose tissue, leading to activation of HIF-1α (1) and the acquisition of a fibro-inflammatory adipocyte phenotype. This state is characterized by the overexpression of inflammatory genes, including CXCL12, which is secreted by adipocytes and binds to its receptor CXCR4 expressed on NK cells, thereby promoting IFN-γ production (2). Concomitantly, adipocytes undergo metabolic reprogramming marked by increased expression of glutaminase (GLS), enhancing glutamine hydrolysis to glutamate. Glutamate is then exported via the xCT transporter and activates NK cells through mGluR5, further stimulating IFN-γ production (3). IFN-γ subsequently promotes macrophage activation and the secretion of pro-inflammatory mediators. In parallel, glutamine depletion in adipocytes, together with increased glycolysis, leads to elevated protein O-GlcNAcylation, which enhances inflammatory gene expression. As a result, adipocytes secrete pro-inflammatory cytokines that further activate immune cells (4). Together, these pathways illustrate that adipocytes are not merely passive targets but are key active drivers of inflammation within adipose tissue. HIF-1α, hypoxia-inducible factor 1 alpha; CXCL12, C–X–C motif chemokine ligand 12; CXCR4, C–X–C chemokine receptor 4; NK cells, natural killer cells; IFN-γ, interferon gamma; GLS, glutaminase; xCT, cystine/glutamate antiporter (SLC7A11); mGluR5, metabotropic glutamate receptor 5; O-GlcNAcylation, O-linked β-N-acetylglucosamine modification; IL-6, interleukin 6; TNFα, tumor necrosis factor alpha; IL-1β, interleukin 1 beta. Created in BioRender. Lec, S. (2026) https://BioRender.com/mclp3ar. (accessed on 2 January 2025)

Text mining of the figure suggests these Homo sapiens genes: HIF1A, GLS, CXCL12, CXCR4, IFNG, IL6, IFNR
